Dicumarol
Mus musculus, Comparative Toxicogenomics Database, MeSH D001728

Dicumarol results in decreased activity of protein:
- Akr1c19 (PMID 15930748)
- Nqo1 (PMID 10092053)

Interactions in context:
- Dicumarol inhibits the reaction [Cadmium Chloride results in increased expression of MT1 mRNA] (PMID 11551972, 15142038)
- Dicumarol inhibits the reaction [zinc chloride results in increased expression of MT1 mRNA] (PMID 11551972)
- Dicumarol inhibits the reaction [Zinc Sulfate results in increased expression of MT1 mRNA] (PMID 15142038)
- [Dicumarol results in decreased activity of NQO1 protein] which results in decreased abundance of aristolactam I (PMID 21613233)
- [Dicumarol results in decreased activity of NQO1 protein] which results in increased abundance of aristolochic acid I (PMID 21613233)
- [Dicumarol results in decreased activity of NQO1 protein] which results in increased abundance of aristolochic acid I metabolite (PMID 21613233)
- Dicumarol inhibits the reaction [Cadmium Chloride results in increased expression of SLC30A1 mRNA] (PMID 15142038)
- Dicumarol inhibits the reaction [Zinc Sulfate results in increased expression of SLC30A1 mRNA] (PMID 15142038)

Effects on cell and tissue processes:
- Dicumarol inhibits the reaction [Glucose results in increased positive regulation of hydrogen peroxide biosynthetic process], in Islets of Langerhans, Cells, Cultured (PMID 27558805)
- Dicumarol results in decreased positive regulation of hydrogen peroxide biosynthetic process, in Islets of Langerhans, Cells, Cultured (PMID 27558805)
